EC 4.1.1.25: tyrosine decarboxylase (BRENDA) (part 1 of 3)
Reaction: L-tyrosine = tyramine + CO2
Class: Lyases > Carbon-carbon lyases > Carboxy-lyases
Synonyms: AADC, AtTYDC, Decarboxylase, tyrosine, dTdc1, dTdc2, ELI5, L-(-)-Tyrosine apodecarboxylase, L-amino acid decarboxylase, L-Tyrosine decarboxylase, MfnA protein, P0665A11.14, PcTYDC2, PsTYDC1, PsTYDC2, TDC, TYDC, TYDC/DODC, TYR decarboxylase, TyrDC, TyrDC-2, tyrosine decarboxylase, tyrosine decarboxylase-2, Tyrosine/Dopa decarboxylase, tyrosine/Dopa decarboxylase-1, tyrosine/Dopa decarboxylase-2
BRENDA pathways: (S)-reticuline biosynthesis; alanine metabolism; catecholamine biosynthesis; glutamate and glutamine metabolism; tyrosine metabolism
KEGG pathways: Alanine, aspartate and glutamate metabolism; Betalain biosynthesis; Biosynthesis of secondary metabolites; Butanoate metabolism; Isoquinoline alkaloid biosynthesis; Methane metabolism; Microbial metabolism in diverse environments; Pantothenate and CoA biosynthesis; Phenylalanine metabolism; Tyrosine metabolism; beta-Alanine metabolism
MetaCyc pathways: (S)-reticuline biosynthesis I; (S)-reticuline biosynthesis II; Amaryllidacea alkaloids biosynthesis; GABA shunt I; GABA shunt II; L-dopa degradation II (bacterial); L-glutamate degradation IX (via 4-aminobutanoate); L-phenylalanine degradation IV (mammalian, via side chain); beta-alanine biosynthesis III; betaxanthin biosynthesis; betaxanthin biosynthesis (via dopamine); catecholamine biosynthesis; hydroxycinnamic acid tyramine amides biosynthesis; methanofuran biosynthesis; octopamine biosynthesis; phenylethanol biosynthesis; salidroside biosynthesis

Protein in Levilactobacillus brevis: strains IOEB 9809, isolated from wine, and ATCC 367 [Moreno-Arribas 1999]; isolated from wine [Moreno-Arribas 2001]; tyrP (Q7B9Y8) [Lucas 2002]; studied in [Lucas 2007, Torriani 2008, Arena 2011, Zhu 2016]; tdc (J7GQ11) [Zhang 2014]
Natural substrates and products in Levilactobacillus brevis: L-Tyrosine -> Tyramine + CO2 [Moreno-Arribas 1999, Lucas 2002, Lucas 2007, Zhu 2016]; L-Tyrosine -> Tyramine + CO2 (tyrosine decarboxylation in lactobacilli) [Moreno-Arribas 2001]; agmatine deiminase pathway genes in Lactobacillus brevis are linked to the tyrosine decarboxylation operon in a putative acid resistance locus, overview [Lucas 2007]
Substrates and products in Levilactobacillus brevis: L-Dopa -> dopamine + CO2 (preference of L-tyrosine over L-DOPA as substrate, strain IOEB 9809: 18% of activity of L-tyrosine decarboxylation, strain ATCC 367: 22% of activity of L-tyrosine decarboxylation) [Moreno-Arribas 1999]; L-Tyrosine -> Tyramine + CO2 (preference of L-tyrosine over L-DOPA as substrate) [Moreno-Arribas 1999]; not: histidine, lysine, phenylalanine, tryptophan, ornithine [Moreno-Arribas 1999]; L-Tyrosine -> Tyramine + CO2 (highly specific for L-tyrosine) [Moreno-Arribas 2001]; not: histidine, lysine, phenylalanine, tryptophan, ornithine, L-DOPA [Moreno-Arribas 2001]; L-Tyrosine -> Tyramine + CO2 (specific for tyrosine) [Lucas 2002]; L-Tyrosine -> Tyramine + CO2 [Torriani 2008, Arena 2011, Zhang 2014]; L-Dopa -> dopamine + CO2 (43.9% of the activity with L-tyrosine) [Zhang 2014]; no substrates: L-phenylalanine, L-tryptophan [Zhang 2014]; L-Dopa -> dopamine + CO2 (shows about half of the catalytic efficiency compared to L-tyrosine) [Zhu 2016]; L-Tyrosine -> Tyramine + CO2 (preferred substrate) [Zhu 2016]; key residues involved in conformational swing and substrate binding, e.g. H241, K240, or S586, molecular docking and mutational analysis, overview. Residue S586 is a critical residue for substrate binding [Zhu 2016]
Cofactors in Levilactobacillus brevis: pyridoxal 5'-phosphate (activates, activity is dependent on cofactor) [Moreno-Arribas 1999]; pyridoxal 5'-phosphate (coenzyme dependence) [Moreno-Arribas 2001]; pyridoxal 5'-phosphate (requirement) [Lucas 2002]; pyridoxal 5'-phosphate [Lucas 2007, Torriani 2008, Arena 2011, Zhang 2014]; pyridoxal 5'-phosphate (PLP, dependent on) [Zhu 2016]
Inhibitors (-) in Levilactobacillus brevis: 2-mercaptoethanol (strong inhibition) [Moreno-Arribas 1999]; Citric acid (stronger inhibitory effect on strain ATCC 367 than on IOEB 9809) [Moreno-Arribas 1999]; ethanol (12%, slight inhibition of activity in cell suspension, not: up to 10%) [Moreno-Arribas 1999]; glycerol (strong inhibition) [Moreno-Arribas 1999]; Lactic acid (stronger inhibitory effect on strain ATCC 367 than on IOEB 9809) [Moreno-Arribas 1999]; tyramine (competitive product inhibition, stronger effect on strain ATCC 367 than on IOEB 9809) [Moreno-Arribas 1999]; tyramine (mixed non-competitive inhibitor) [Moreno-Arribas 2001]; Cu2+ (1 mM, 9.2% residual activity) [Zhang 2014]; Fe2+ (1 mM, 5.7% residual activity) [Zhang 2014]; Na2HPO4 (1 mM, 67.2% residual activity) [Zhang 2014]; Ni2+ (1 mM, 64.3% residual activity) [Zhang 2014]
Ki in Levilactobacillus brevis: 8 mM for tyramine (strain ATCC 367) [Moreno-Arribas 1999]; 13 mM for tyramine (strain IOEB 9809) [Moreno-Arribas 1999]
KM in Levilactobacillus brevis: 0.58 mM for L-tyrosine (pH 5, 25°C, ATCC 367, crude extract) [Moreno-Arribas 1999]; 0.67 mM for L-tyrosine (pH 5, 25°C, IOEB 9809, crude extract) [Moreno-Arribas 1999]; 0.63 mM for L-tyrosine (pH 5, 25°C) [Moreno-Arribas 2001]; 0.59 mM for L-tyrosine (pH 5.0, 40°C) [Zhang 2014]; 0.4 mM for L-tyrosine (purified recombinant mutant S586A, pH 5.0-7.4, 40°C) [Zhu 2016]; 0.6 mM for L-tyrosine (purified recombinant His-tagged wild-type enzyme, pH 5.0-7.4, 40°C) [Zhu 2016]; 0.7 mM for L-Dopa (purified recombinant mutants S586A and Y398F, pH 5.0-7.4, 40°C) [Zhu 2016]; 0.8 mM for L-Dopa (purified recombinant His-tagged wild-type enzyme, pH 5.0-7.4, 40°C) [Zhu 2016]; 1.1 mM for L-Dopa (purified recombinant mutant K240A, pH 5.0-7.4, 40°C) [Zhu 2016]; 1.6 mM for L-tyrosine (purified recombinant mutant K240A, pH 5.0-7.4, 40°C) [Zhu 2016]; 1.7 mM for L-Dopa (purified recombinant mutant Y398A, pH 5.0-7.4, 40°C) [Zhu 2016]; 2.4 mM for L-tyrosine (purified recombinant mutant Y398F, pH 5.0-7.4, 40°C) [Zhu 2016]; 3 mM for L-tyrosine (purified recombinant mutant Y398A, pH 5.0-7.4, 40°C) [Zhu 2016]
kcat in Levilactobacillus brevis: 343 s-1 for L-tyrosine (pH 5.0, 40°C) [Zhang 2014]; 2.5 s-1 for L-Dopa (purified recombinant mutant Y398A, pH 5.0-7.4, 40°C) [Zhu 2016]; 9.8 s-1 for L-tyrosine (purified recombinant mutant Y398A, pH 5.0-7.4, 40°C) [Zhu 2016]; 12.3 s-1 for L-Dopa (purified recombinant mutant Y398F, pH 5.0-7.4, 40°C) [Zhu 2016]; 31.9 s-1 for L-tyrosine (purified recombinant mutant Y398F, pH 5.0-7.4, 40°C) [Zhu 2016]; 64.7 s-1 for L-Dopa (purified recombinant mutant K240A, pH 5.0-7.4, 40°C) [Zhu 2016]; 76.5 s-1 for L-Dopa (purified recombinant His-tagged wild-type enzyme, pH 5.0-7.4, 40°C) [Zhu 2016]; 124.8 s-1 for L-tyrosine (purified recombinant His-tagged wild-type enzyme, pH 5.0-7.4, 40°C) [Zhu 2016]; 126 s-1 for L-Dopa (purified recombinant mutant S586A, pH 5.0-7.4, 40°C) [Zhu 2016]; 224.5 s-1 for L-tyrosine (purified recombinant mutant K240A, pH 5.0-7.4, 40°C) [Zhu 2016]; 250.9 s-1 for L-tyrosine (purified recombinant mutant S586A, pH 5.0-7.4, 40°C) [Zhu 2016]
kcat/KM in Levilactobacillus brevis: 583 mM-1 s-1 for L-tyrosine (pH 5.0, 40°C) [Zhang 2014]; 1.5 mM-1 s-1 for L-Dopa (purified recombinant mutant Y398A, pH 5.0-7.4, 40°C) [Zhu 2016]; 3.4 mM-1 s-1 for L-tyrosine (purified recombinant mutant Y398A, pH 5.0-7.4, 40°C) [Zhu 2016]; 13.5 mM-1 s-1 for L-tyrosine (purified recombinant mutant Y398F, pH 5.0-7.4, 40°C) [Zhu 2016]; 18.4 mM-1 s-1 for L-Dopa (purified recombinant mutant Y398F, pH 5.0-7.4, 40°C) [Zhu 2016]; 58.3 mM-1 s-1 for L-Dopa (purified recombinant mutant K240A, pH 5.0-7.4, 40°C) [Zhu 2016]; 101.1 mM-1 s-1 for L-Dopa (purified recombinant His-tagged wild-type enzyme, pH 5.0-7.4, 40°C) [Zhu 2016]; 139.4 mM-1 s-1 for L-tyrosine (purified recombinant mutant K240A, pH 5.0-7.4, 40°C) [Zhu 2016]; 181.3 mM-1 s-1 for L-Dopa (purified recombinant mutant S586A, pH 5.0-7.4, 40°C) [Zhu 2016]; 216 mM-1 s-1 for L-tyrosine (purified recombinant His-tagged wild-type enzyme, pH 5.0-7.4, 40°C) [Zhu 2016]; 600.4 mM-1 s-1 for L-tyrosine (purified recombinant mutant S586A, pH 5.0-7.4, 40°C) [Zhu 2016]
Specific activity in Levilactobacillus brevis: 1058 µmol/min/mg (pH 5, 25°C) [Moreno-Arribas 2001]; not detectable in crude extract, but in the soluble fraction [Lucas 2002]; 0.00000243 µmol/min/mg (pH 5, 37°C, purified TDC) [Lucas 2002]; 133.5 µmol/min/mg (pH 5.0, 40°C) [Zhang 2014]; 0.2 µmol/min/mg (purified recombinant mutant H241N, substrate L-tyrosine, pH 5.0-7.4, 40°C) [Zhu 2016]; 0.3 µmol/min/mg (purified recombinant mutant H241Q, substrate L-dopa, pH 5.0-7.4, 40°C) [Zhu 2016]; 0.6 µmol/min/mg (purified recombinant mutant Y398A, substrate L-tyrosine, pH 5.0-7.4, 40°C) [Zhu 2016]; 0.8 µmol/min/mg (purified recombinant mutant Y398A, substrate L-dopa, pH 5.0-7.4, 40°C) [Zhu 2016]; 1.9 µmol/min/mg (purified recombinant mutant H241Q, substrate L-tyrosine, pH 5.0-7.4, 40°C) [Zhu 2016]; 3.2 µmol/min/mg (purified recombinant mutant Y398F, substrate L-dopa, pH 5.0-7.4, 40°C) [Zhu 2016]; 4.2 µmol/min/mg (purified recombinant mutant Y398F, substrate L-tyrosine, pH 5.0-7.4, 40°C) [Zhu 2016]; 20.1 µmol/min/mg (purified recombinant mutant K240A, substrate L-dopa, pH 5.0-7.4, 40°C) [Zhu 2016]; 26.5 µmol/min/mg (purified recombinant His-tagged wild-type enzyme, substrate L-dopa, pH 5.0-7.4, 40°C) [Zhu 2016]; 43.1 µmol/min/mg (purified recombinant His-tagged wild-type enzyme, substrate L-tyrosine, pH 5.0-7.4, 40°C) [Zhu 2016]; 43.7 µmol/min/mg (purified recombinant mutant S586A, substrate L-dopa, pH 5.0-7.4, 40°C) [Zhu 2016]; 56.8 µmol/min/mg (purified recombinant mutant K240A, substrate L-tyrosine, pH 5.0-7.4, 40°C) [Zhu 2016]; 96 µmol/min/mg (purified recombinant mutant S586A, substrate L-tyrosine, pH 5.0-7.4, 40°C) [Zhu 2016]
Function in Levilactobacillus brevis: evolution (tyrosine decarboxylase (TyDC) is a type II pyridoxal 5'-phosphate decarboxylase and shares high identity with 3,4-dihydroxy-L-phenylalanine (DOPA) decarboxylase (DDC), glutamic acid decarboxylase (GAD), and histidine decarboxylase (HDC). From an evolutionary point of view, the TDC system in Lactobacillus brevis is responsible for tyramine formation in response to acid challenge. The TDC system can generate a proton motive force (PMF) through proton consumption in the decarboxylation reaction and the membrane potential resulting from electrogenic transport of tyrosine in exchange for its corresponding biogenic amine tyramine) [Zhu 2016]; physiological function (the TDC system can generate a proton motive force (PMF) through proton consumption in the decarboxylation reaction and the membrane potential resulting from electrogenic transport of tyrosine in exchange for its corresponding biogenic amine tyramine) [Zhu 2016]
Expression in Levilactobacillus brevis: up-regulated (there is a strong influence of substrate availability on the expression of the gene coding for tyrosine decarboxylase in Lactobacillus brevis IOEB 9809) [Arena 2011]
Localisation in Levilactobacillus brevis: soluble (in the soluble fraction) [Lucas 2002]
Source tissue in Levilactobacillus brevis: culture condition:wine-grown cell [Arena 2011]
Variants in Levilactobacillus brevis: A295F (site-directed saturation mutagenesis, the mutant shows reduced activity compared to wild-type) [Zhu 2016]; E102A (site-directed saturation mutagenesis, the mutant shows reduced activity compared to wild-type) [Zhu 2016]; E299A (site-directed saturation mutagenesis, the mutant shows reduced activity compared to wild-type) [Zhu 2016]; G296F (site-directed saturation mutagenesis, the mutant shows reduced activity compared to wild-type) [Zhu 2016]; H241N (site-directed saturation mutagenesis, almost inactive mutant) [Zhu 2016]; H241Q (site-directed saturation mutagenesis, almost inactive mutant) [Zhu 2016]; H391A (site-directed saturation mutagenesis, the mutant shows reduced activity compared to wild-type) [Zhu 2016]; H98A (site-directed saturation mutagenesis, the mutant shows reduced activity compared to wild-type) [Zhu 2016]; K240A (site-directed saturation mutagenesis, the mutant shows 36% reduced catalytic efficiency compared to wild-type) [Zhu 2016]; M505A (site-directed saturation mutagenesis, the mutant shows reduced activity compared to wild-type) [Zhu 2016]; M588A (site-directed saturation mutagenesis, the mutant shows reduced activity compared to wild-type) [Zhu 2016]; M99A (site-directed saturation mutagenesis, the mutant shows reduced activity compared to wild-type) [Zhu 2016]; structure-guided site-directed mutagenesis and alanine scanning and saturation mutagenesis of LbTDC are performed on residues around the substrate binding sites and those required for conformational stability to elucidate the function of key residues involved in the catalytic mechanism and to promote the potential applications of LbTDC in tyramine synthesis, food safety, and pharmacology [Zhu 2016]; N100A (site-directed saturation mutagenesis, the mutant shows reduced activity compared to wild-type) [Zhu 2016]; P397A (site-directed saturation mutagenesis, the mutant shows reduced activity compared to wild-type) [Zhu 2016]; S101A (site-directed saturation mutagenesis, the mutant shows reduced activity compared to wild-type) [Zhu 2016]; S297A (site-directed saturation mutagenesis, the mutant shows reduced activity compared to wild-type) [Zhu 2016]; S586A (site-directed saturation mutagenesis, the mutant variant displays 278% of the catalytic efficiency of the wild-type and increased substrate affinity, which is attributed to decreased steric hindrance and increased hydrophobicity) [Zhu 2016]; S586C (site-directed saturation mutagenesis, inactive mutant) [Zhu 2016]
Variants in Levilactobacillus brevis: S586D (site-directed saturation mutagenesis, inactive mutant) [Zhu 2016]; S586E (site-directed saturation mutagenesis, almost inactive mutant) [Zhu 2016]; S586F (site-directed saturation mutagenesis, almost inactive mutant) [Zhu 2016]; S586G (site-directed saturation mutagenesis, the mutant shows reduced activity compared to wild-type) [Zhu 2016]; S586H (site-directed saturation mutagenesis, inactive mutant) [Zhu 2016]; S586I (site-directed saturation mutagenesis, almost inactive mutant) [Zhu 2016]; S586K (site-directed saturation mutagenesis, inactive mutant) [Zhu 2016]; S586L (site-directed saturation mutagenesis, almost inactive mutant) [Zhu 2016]; S586M (site-directed saturation mutagenesis, inactive mutant) [Zhu 2016]; S586N (site-directed saturation mutagenesis, inactive mutant) [Zhu 2016]; S586P (site-directed saturation mutagenesis, inactive mutant) [Zhu 2016]; S586Q (site-directed saturation mutagenesis, inactive mutant) [Zhu 2016]; S586R (site-directed saturation mutagenesis, inactive mutant) [Zhu 2016]; S586T (site-directed saturation mutagenesis, the mutant highly shows reduced activity compared to wild-type) [Zhu 2016]; S586V (site-directed saturation mutagenesis, the mutant highly shows reduced activity compared to wild-type) [Zhu 2016]; S586W (site-directed saturation mutagenesis, inactive mutant) [Zhu 2016]; S586Y (site-directed saturation mutagenesis, inactive mutant) [Zhu 2016]; T103A (site-directed saturation mutagenesis, the mutant shows reduced activity compared to wild-type) [Zhu 2016]; T298A (site-directed saturation mutagenesis, the mutant shows reduced activity compared to wild-type) [Zhu 2016]; V294A (site-directed saturation mutagenesis, the mutant shows reduced activity compared to wild-type) [Zhu 2016]; V396A (site-directed saturation mutagenesis, the mutant shows reduced activity compared to wild-type) [Zhu 2016]; Y331A (site-directed saturation mutagenesis, the mutant shows reduced activity compared to wild-type) [Zhu 2016]; Y395A (site-directed saturation mutagenesis, the mutant shows reduced activity compared to wild-type) [Zhu 2016]; Y398A (site-directed saturation mutagenesis, almost inactive mutant) [Zhu 2016]; Y398F (site-directed saturation mutagenesis, the mutant shows highly reduced activity compared to wild-type) [Zhu 2016]; Y420A (site-directed mutagenesis, inactive mutant) [Zhu 2016]; Y420F (site-directed mutagenesis, inactive mutant) [Zhu 2016]
Subunits in Levilactobacillus brevis: homodimer (2 * 70000, SDS-PAGE) [Moreno-Arribas 2001, Lucas 2002]; dimer (2 * 70000, SDS-PAGE) [Zhang 2014]; homodimer (enzyme LbTDC is a homodimer, and the two subunits exist in an asymmetric form, structure comparisons, overview) [Zhu 2016]
Molecular weight in Levilactobacillus brevis: 70000 Da (2 * 70000, SDS-PAGE) [Moreno-Arribas 2001, Lucas 2002, Zhang 2014]; 140000 Da (gel filtration) [Moreno-Arribas 2001, Zhang 2014]
pH optimum in Levilactobacillus brevis: 5 [Moreno-Arribas 1999, Moreno-Arribas 2001]; 5 (assay at) [Lucas 2002]; 5.5 [Zhang 2014]; 5-7.4 (assay at) [Zhu 2016]
pH range in Levilactobacillus brevis: 3-7 (active in the pH-range) [Moreno-Arribas 1999]; 2-9 (no activity below pH 2 or above pH 9) [Moreno-Arribas 2001]; 6 (more than 90% of maximum activity at pH 6) [Moreno-Arribas 2001]; 3.5 (inactive below) [Zhang 2014]; 5-8 (at least 95% of maximum activity) [Zhang 2014]; 9 (inactive above) [Zhang 2014]
Temperature optimum in Levilactobacillus brevis: 25 °C (assay at) [Moreno-Arribas 1999, Moreno-Arribas 2001]; 37 °C (assay at) [Lucas 2002]; 50 °C [Zhang 2014]; 40 °C (assay at) [Zhu 2016]
Temperature range in Levilactobacillus brevis: 70 °C (8.5% of maximum activity) [Zhang 2014]
pI in Levilactobacillus brevis: 5.5 (isoelectric focusing) [Zhang 2014]
pH stability in Levilactobacillus brevis: 7.4 (7 days, 92% residual activity) [Zhang 2014]
Thermal stability in Levilactobacillus brevis: 4 °C (strain IOEB 9809, in presence of L-tyrosine and pyridoxal 5-phosphate, half-life: 15 days) [Moreno-Arribas 1999]; 25 °C (strain IOEB 9809, in presence of L-tyrosine and pyridoxal 5-phosphate, half-life: 6 days) [Moreno-Arribas 1999]; 37 °C (stable up to for 10 min, after 20 min 75% loss of activity) [Moreno-Arribas 2001]; 50 °C (1 h, 14% residual activity) [Zhang 2014]
Stability in Levilactobacillus brevis: L-tyrosine and pyridoxal 5-phosphate stabilize [Moreno-Arribas 1999]; complete inactivation of purified TDC by freezing at -20°C, unstable during purification, washing of purified extract with sodium acetate buffer, pH 5, by ultracentrifugation results in complete loss of activity, partially restored by 0.2 mM pyridoxal 5-phosphate [Moreno-Arribas 2001]; enzyme is stable during preparation, pyridoxal 5-phosphate, glycerol, EDTA and 2-mercaptoethanol stabilize [Lucas 2002]
Storage in Levilactobacillus brevis: -20°C, TDC from strain IOEB 9809, 0.2 M sodium acetate, pH 5, 0.2 mM pyridoxal 5-phosphate, 3.6 mM L-tyrosine, at least 2 months, stable [Moreno-Arribas 1999]; -20°C, TDC from strain IOEB 9809, 0.2 M sodium acetate, pH 5, 24 h, 60% loss of activity [Moreno-Arribas 1999]; 4°C, crude extract, progressive loss of activity [Moreno-Arribas 1999]; 4°C, TDC from strain IOEB 9809, 0.2 M sodium acetate, pH 5, 0.2 mM pyridoxal 5-phosphate, 3.6 mM L-tyrosine, 15 days, 50% loss of activity [Moreno-Arribas 1999]; 4°C, TDC from strain IOEB 9809, 0.2 M sodium acetate, pH 5, 24 h, 85% loss of activity [Moreno-Arribas 1999]; 4°, 0.2 mM pyridoxal 5-phosphate, 3 days, stable [Moreno-Arribas 2001]; 4°C, repeated storage, half-life: 1.5 days [Moreno-Arribas 2001]; -20°C, stable [Lucas 2002]; 4°C, 25 mM TrisHCl, pH 7.4, 150 mM NaCl, 4 weeks, over 80% of activity [Zhang 2014]
Organic solvents in Levilactobacillus brevis: Ethanol (12%, slight inhibition of activity in cell suspension, not: up to 10%) [Moreno-Arribas 1999]
Crystal structure in Levilactobacillus brevis: purified His-tagged enzyme as apoenzyme and in complex with pyridoxal 5'-phosphate (PLP), sitting drop vapor diffusion method, mixing of 0.002 ml of 10 mg/ml protein solution with 0.002 ml of reservoir solution containing 0.1 M sodium cacodylate trihydrate, pH 7.5, 0.2 M MgCl2, and 18% PEG 1000, for the SeMet-LbTDC enzyme variant 0.1 M sodium cacodylate trihydrate, pH 7.0, 0.1 M MgCl2, and 16% PEG 4000 is used, the LbTDC-PLP complex is also crystallized at a molar ratio of 1:4 under the same conditions as SeMet-LbTDC, 2-5 days, 18°C, X-ray diffraction structure determination and analysis at 1.73-1.90 A resolution [Zhu 2016]
Cloning in Levilactobacillus brevis: tyrosine decarboxylase operon and gene tdc, DNA and amino acid sequence determination and analysis, genetic organization, overview [Lucas 2007]; expression n Escherichia coli [Zhang 2014]; gene tdc, recombinant expression of His-tagged enzyme in Escherichia coli strain BL21(DE3) [Zhu 2016]
Purification in Levilactobacillus brevis: 66fold [Moreno-Arribas 2001]; 67.6fold [Lucas 2002]; recombinant His-tagged enzyme from Escherichia coli strain BL21(DE3) by nickel affinity chromatography, desalting gel filtration, and ultrafiltration [Zhu 2016]
Application in Levilactobacillus brevis: nutrition (information about enzyme may contribute to the prevention of tyramine formation during wine production and storage) [Moreno-Arribas 2001]; food industry (tyrosine decarboxylase is expressed during wine fermentation) [Arena 2011]
Names used in Levilactobacillus brevis: TDC [Lucas 2007, Arena 2011, Zhu 2016]; TyrDC [Arena 2011]; LbTDC [Zhu 2016]

Protein in Papaver somniferum: studied in [Facchini 1994, Hagel 2005, Guan 2017]; TYDC1 (P54768) (opium poppy) [Facchini 2000]; opium poppy, TyDC gene family with about 15 members, TyDC5 [El-Ahmady 2001]; TYDC-2 [Guillet 2000]
Natural substrates and products in Papaver somniferum: L-Tyr -> ? (catalyzes an early step in the biosynthesis of isoquinoline alkaloids) [Facchini 1994]; L-Tyrosine -> Tyramine + CO2 [Facchini 2000, Guillet 2000, Guan 2017]; L-Tyrosine -> Tyramine + CO2 (first enzyme in poppy alkaloid biosynthesis, first biosynthetic step in the tetrahydroisoquinoline pathway, TyDC serves as a channel between the aromatic amino acids L-thyrosine and L-dopa and the biosynthesis of all of the opium poppy alkaloids) [El-Ahmady 2001]; L-Tyrosine -> Tyramine + CO2 (ramification of the shikimate pathway) [Guillet 2000]; TDC catalyzes the decarboxylation of tryptophan to tryptamine and 5-hydroxytryptophan to serotonin. Tryptophan is a good ligand showing the highest binding affinity. Tyrosine and dopa show the same binding affinity only slightly lower as tryptophan [Guan 2017]
Substrates and products in Papaver somniferum: L-3,4-Dihydroxyphenylalanine -> Dopamine + CO2 [Facchini 1994]; L-Tyr -> Tyramine + CO2 [Facchini 1994]; L-Dopa -> dopamine + CO2 [Facchini 2000, El-Ahmady 2001]; exclusive substrate specificity for L-amino acids with either indole or phenol side chains, but not both, inactive toward L-phenylalanine and L-tryptophan [Facchini 2000]; L-Tyrosine -> Tyramine + CO2 (very substrate-specific) [El-Ahmady 2001]; L-Tyrosine -> Tyramine + CO2 (specific for tyrosine) [Guillet 2000]; not: tryptophan [Guillet 2000]
Cofactors in Papaver somniferum: pyridoxal 5'-phosphate [Facchini 2000]; pyridoxal 5'-phosphate (PLP, binding structure, overview. The cofactor is covalently attached to the epsilon-amino group of K321 to form an internal aldimine via a Schiff-base interaction. The protonated pyridine nitrogen of PLP forms a pair of salt bridges to the carboxyl group of D289. The PLP pyridine ring is anchored by the methyl group of A291 and the imidazole ring of H205. The O3 atom of the pyridine ring of PLP seems to interact with T264 adjacent water molecules. The phosphate moiety of PLP is stabilized by a number of interactions with T169, C170, N318 of one subunit, and R373 of the other subunit) [Guan 2017]
KM in Papaver somniferum: 1 mM for L-tyrosine [Facchini 2000]; 1 mM for L-Dopa [Facchini 2000]
Function in Papaver somniferum: evolution (tyrosine decarboxylase (TyDC) is a member of aromatic amino acid decarboxylases (AAADs), which are a group of phylogenetically diverse enzymes grouped together based on their pyridoxal 5'-phosphate (PLP) dependence and sequence homology. Tyrosine decarboxylase (TyDC) is a type II pyridoxal 5'-phosphate decarboxylase that has a generally high sequence identity to other aromatic amino acid decarboxylases (AAADs)) [Guan 2017]; structural basis of the substrate selectivity of enzyme TyDC9, crystal structure analysis, and molecular docking of tyrosine, dopa, tyrosine, tryptophan into the active site and simulation revealing the substrate binding sites and the residues required for conformational stability, active site analysis, overview [Guan 2017]
Source tissue in Papaver somniferum: seedling [Facchini 1994]; recombinant TyDC5 expression pattern, not in poppy laticifers, about 15 members of the TyDC gene family show differences in developmental, tissue-specific and inducible gene expression [El-Ahmady 2001]; root (recombinant TyDC5, vascular cylinder surrounding the xylem) [El-Ahmady 2001]; shoot (recombinant TyDC5, xylem parenchyma) [El-Ahmady 2001]
Subunits in Papaver somniferum: dimer [Guan 2017]
Crystal structure in Papaver somniferum: purified recombinant tagged enzyme, hanging drop vapor diffusion method, mixing of 0.001 ml of 10 mg/ml protein in 25 mM HEPES, pH 7.0, and 0.04 mM pyridoxal 5'-phosphate, with 0.001 ml of reservoir solution containing 0.2 M NaOAc and 1 M NH4H2PO4, and equilibration against 0.45 ml of reservoir solution, X-ray diffraction structure determination and analysis at 3.1 A resolution [Guan 2017]
Cloning in Papaver somniferum: expression of TyDC5 fused to beta-glucuronidase in Papaver somniferum and in Nicotiana tabacum [El-Ahmady 2001]; TYDC transgenic lines obtained by transformation of Nicotiana tabacum with agrobacterium tumefaciens containing Papaver somniferum TYC2 cDNA [Guillet 2000]; TYDC-2, expression in Nicotiana tabacum cv Xanthi, altered biological and physiological phenotype of transgenic tobacco lines [Guillet 2000]; transgenic Nicotiana tabacum cv. Xanthi is engineered to constitutively express tobacco THT (EC 2.3.1.110). A T1 plant overexpressing THT is crossbred with T1 tobacco expressing opium poppy TYDC2 (EC 4.1.1.25), to produce a T2 line with elevated THT and TYDC activities compared with wild type plants [Hagel 2005]; gene tdc, recombinant expression of tagged enzyme [Guan 2017]
Purification in Papaver somniferum: recombinant tagged enzyme by affinity and anion exchange chromatography, and gel filtration [Guan 2017]
Application in Papaver somniferum: pharmacology (biosynthesis of pharmaceutically important monoterpenoid indole alkaloids) [Facchini 2000]
Names used in Papaver somniferum: AADC [Facchini 2000]; L-amino acid decarboxylase [Facchini 2000]; PsTYDC1 [Facchini 2000]; PsTYDC2 [Facchini 2000]; TYDC [Facchini 2000, El-Ahmady 2001, Guillet 2000, Hagel 2005, Guan 2017]; tyrosine/Dopa decarboxylase-1 [Facchini 2000]; tyrosine/Dopa decarboxylase-2 [Facchini 2000]; tyrosine decarboxylase [Guillet 2000]; Tydc9 [Guan 2017]

Protein in Eschscholzia californica: studied in [Marques 1988a, Marques 1988b]; california poppy [Facchini 2000]
Natural substrates and products in Eschscholzia californica: L-Tyrosine -> Tyramine + CO2 [Facchini 2000]
Substrates and products in Eschscholzia californica: L-Tyr -> Tyramine + CO2 [Marques 1988a, Marques 1988b]; 2-fluoro-L-tyrosine -> 2-fluorotyramine + CO2 [Facchini 2000]; L-Dopa -> dopamine + CO2 [Facchini 2000]; exclusive substrate specificity for L-amino acids with either indole or phenol side chains, but not both, inactive toward L-phenylalanine and L-tryptophan [Facchini 2000]
Cofactors in Eschscholzia californica: pyridoxal 5'-phosphate (the enzyme is dependent on exogenously supplied pyridoxal 5'-phosphate) [Marques 1988b]; pyridoxal 5'-phosphate [Facchini 2000]
Inhibitors (-) in Eschscholzia californica: alpha-Difluoromethyltyrosine (weak) [Marques 1988b]; alpha-Fluoromethyl(3,4-dihydroxyphenyl)alanine (weak) [Marques 1988b]; L-alpha-Aminooxy-beta-phenylpropionate [Marques 1988b]; L-2-aminoxy-3-phenylpropionate [Facchini 2000]
KM in Eschscholzia californica: 0.25 mM for L-Tyr [Marques 1988b]; 1 mM for L-tyrosine [Facchini 2000]; 1.1 mM for L-Dopa [Facchini 2000]
Specific activity in Eschscholzia californica: 2.6 µmol/min/mg [Marques 1988a]
Source tissue in Eschscholzia californica: cell culture [Marques 1988a, Marques 1988b]; cell suspension culture [Marques 1988a, Marques 1988b]
Subunits in Eschscholzia californica: x * 56300, SDS-PAGE [Marques 1988a]; dimer (2 * 56300, SDS-PAGE) [Marques 1988b]; homodimer [Facchini 2000]
Molecular weight in Eschscholzia californica: 56300 Da (x * 56300, SDS-PAGE) [Marques 1988a]; 56300 Da (2 * 56300, SDS-PAGE) [Marques 1988b]; 90000 Da (native PAGE) [Marques 1988b]; 95000 Da (gel filtration) [Marques 1988b]; 112000 Da [Facchini 2000]
pH optimum in Eschscholzia californica: 8.4 [Marques 1988b]
pH range in Eschscholzia californica: 7-9 (pH 7: about 30% of maximal activity, pH 9: about 50% of maximal activity) [Marques 1988b]
pI in Eschscholzia californica: 5.2 [Facchini 2000]
Stability in Eschscholzia californica: rapid loss of activity during purification [Marques 1988a]; unstable to freezing [Marques 1988a]; stabilized in presence of pyridoxal 5'-phosphate [Marques 1988b]
Storage in Eschscholzia californica: 2°C, purified enzyme is relatively stable [Marques 1988a]
Application in Eschscholzia californica: pharmacology (biosynthesis of pharmaceutically important monoterpenoid indole alkaloids) [Facchini 2000]
Names used in Eschscholzia californica: AADC [Facchini 2000]; L-amino acid decarboxylase [Facchini 2000]; TYDC [Facchini 2000]

References:
[Marques 1988a] Marques, I.A.; Brodelius, P.E. Elicitor-induced L-tyrosine decarboxylase from plant cell suspension cultures (1988), Plant Physiol., 88, 46-51.
[Marques 1988b] Marques, I.A.; Brodelius, P.E. Elicitor-induced L-tyrosine decarboxylase from plant cell suspension cultures (1988), Plant Physiol., 88, 52-55.
[Facchini 1994] Facchini, P.J.; de Luca, V. Differential and tissue-specific expression of a gene family for tyrosine/dopa decarboxylase in opium poppy (1994), J. Biol. Chem., 269, 26684-26690.
[Moreno-Arribas 1999] Moreno-Arribas, V.; Lonvaud-Funel, A. Tyrosine decarboxylase activity of Lactobacillus brevis IOEB 9809 isolated from wine and L. brevis ATCC 367 (1999), FEMS Microbiol. Lett., 180, 55-60.
[Moreno-Arribas 2001] Moreno-Arribas, V.; Lonvaud-Funel, A. Purification and characterization of tyrosine decarboxylase of Lactobacillus brevis IOEB 9809 isolated from wine (2001), FEMS Microbiol. Lett., 195, 103-107.
[Lucas 2002] Lucas, P.; Lonvaud-Funel, A. Purification and partial gene sequence of the tyrosine decarboxylase of Lactobacillus brevis IOEB 9809 (2002), FEMS Microbiol. Lett., 211, 85-89.
[Facchini 2000] Facchini, P.J.; Huber-Allanach, K.L.; Tari, L.W. Plant aromatic L-amino acid decarboxylases: evolution, biochemistry, regulation, and metabolic engineering applications (2000), Phytochemistry, 54, 121-138.
[El-Ahmady 2001] El-Ahmady, S.H.; Nessler, C.L. Cellular localization of tyrosine decarboxylase expression in transgenic opium poppy and tobacco (2001), Plant Cell Rep., 20, 313-317.
[Guillet 2000] Guillet, G.; Poupart, J.; Basurco, J.; De Luca, V. Expression of tryptophan decarboxylase and tyrosine decarboxylase genes in tobacco results in altered biochemical and physiological phenotypes (2000), Plant Physiol., 122, 933-943.
[Hagel 2005] Hagel, J.M.; Facchini, P.J. Elevated tyrosine decarboxylase and tyramine hydroxycinnamoyltransferase levels increase wound-induced tyramine-derived hydroxycinnamic acid amide accumulation in transgenic tobacco leaves (2005), Planta, 221, 904-914.
[Lucas 2007] Lucas, P.M.; Blancato, V.S.; Claisse, O.; Magni, C.; Lolkema, J.S.; Lonvaud-Funel, A. Agmatine deiminase pathway genes in Lactobacillus brevis are linked to the tyrosine decarboxylation operon in a putative acid resistance locus (2007), Microbiology, 153, 2221-2230.
[Torriani 2008] Torriani, S.; Gatto, V.; Sembeni, S.; Tofalo, R.; Suzzi, G.; Belletti, N.; Gardini, F.; Bover-Cid, S. Rapid detection and quantification of tyrosine decarboxylase gene (tdc) and its expression in Gram-positive bacteria associated with fermented foods using PCR-based methods (2008), J. Food Prot., 71, 93-101.
[Arena 2011] Arena, M.P.; Romano, A.; Capozzi, V.; Beneduce, L.; Ghariani, M.; Grieco, F.; Lucas, P.; Spano, G. Expression of Lactobacillus brevis IOEB 9809 tyrosine decarboxylase and agmatine deiminase genes in wine correlates with substrate availability (2011), Lett. Appl. Microbiol., 53, 395-402.
[Zhang 2014] Zhang, K.; Ni, Y. Tyrosine decarboxylase from Lactobacillus brevis: soluble expression and characterization (2014), Protein Expr. Purif., 94, 33-39.
[Guan 2017] Guan, H.; Song, S.; Robinson, H.; Liang, J.; Ding, H.; Li, J.; Han, Q. Structural basis of the substrate specificity and enzyme catalysis of a Papaver somniferum tyrosine decarboxylase (2017), Front. Mol. Biosci., 4, 5-5 .
[Zhu 2016] Zhu, H.; Xu, G.; Zhang, K.; Kong, X.; Han, R.; Zhou, J.; Ni, Y. Crystal structure of tyrosine decarboxylase and identification of key residues involved in conformational swing and substrate binding (2016), Sci. Rep., 6, 27779 .